MPO: pathway-derived functional interactions
Reactome functional interaction network. Organism: Homo sapiens.

MPO is functionally linked, without direction, to [same complex] MT-CO2, PTGS1.